Reaction: H(+) [side 1] + ADP [side 1] + Phosphatidylserine (ditetradec-7-enoyl, n-C14:1) [side 2] + phosphate [side 1] = ATP [side 1] + Phosphatidylserine (ditetradec-7-enoyl, n-C14:1) [side 1] + H2O [side 1]
Mass and charge balanced. Transport between compartments.
Compounds:
- H(+) (MNXM1; mnx:PROTON), H, charge 1, SMILES [H+]
- ADP (MNXM40333; chebi:456216), C10H12N5O10P2, charge -3, SMILES NC1=NC=NC2=C1N=CN2[C@@H]1O[C@H](COP(=O)([O-])OP(=O)([O-])[O-])[C@@H](O)[C@H]1O
- Phosphatidylserine (ditetradec-7-enoyl, n-C14:1) (MNXM7664; biggM:ps141), C34H60NO10P, charge -2, SMILES CCCCCCC=CCCCCCC(=O)OCC(COP(=O)([O-])OCCNC(=O)[O-])OC(=O)CCCCCC=CCCCCCC
- phosphate (MNXM9; chebi:43474), HO4P, charge -2, SMILES [H]OP(=O)([O-])[O-]
- ATP (MNXM3; chebi:30616), C10H12N5O13P3, charge -4, SMILES NC1=NC=NC2=C1N=CN2[C@@H]1O[C@H](COP(=O)([O-])OP(=O)([O-])OP(=O)([O-])[O-])[C@@H](O)[C@H]1O
- H2O (WATER; mnx:WATER), H2O, charge 0, SMILES [H]O[H]

The same reaction in each source database:
- BiGG: ADP C10H12N5O10P2 [cytosol] + H+ [cytosol] + Phosphate [cytosol] + Phosphatidylserine (ditetradec-7-enoyl, n-C14:1) [periplasm] = ATP C10H12N5O13P3 [cytosol] + H2O H2O [cytosol] + Phosphatidylserine (ditetradec-7-enoyl, n-C14:1) [cytosol]

Names: Phosphatidylserine transport via ABC system (n-C14:1, periplasm)

Source identifiers: BiGG PS141abcpp
MetaNetX MNXR103220
